A compound

Properties:
  Formula: C15H12Cl2O4
  Exact mass: 326.0113
  Mol weight: 327.16

Classification:
  Pesticides > Pesticides > Herbicides > Phenoxy herbicides

The compound described above: Diclofop
KEGG compound C18716

Cross-references:
  CAS: 40843-25-2
  PubChem: 124489390
